The Outer Membrane Protein Insertion Porin (Bam Complex) (OmpIP) Family (TC 1.B.33)

Transporter Classification Database family. Class 1: Channels/Pores; subclass 1.B: β-Barrel Porins. Superfamily: Outer Membrane Pore-forming Protein I (OMPP-I) Superfamily. 38 transport systems.

1.B.33.1.1  Omp85 outer membrane OMP translocase, YaeT. The high resolution 3-d structure of the N. gonorrhoea orthologue has been solved (Noinaj et al. 2013).
Example: Omp85 of Neisseria meningitidis [Gram-negative bacteria]
Substrates: protein polypeptide chain
Protein: bamA (Q9K1H0) - Outer membrane protein assembly factor BamA - Neisseria meningitidis serogroup B (strain ATCC BAA-335 / MC58) - 1 TMS - Cell outer membrane
Structures: 4k3b
PMIDs: 10710307, 17038831, 16645985
Pfam: PF01103, PF07244

1.B.33.1.2  Protective surface antigen D15 precursor. The high resolution 3-d structure of the H. ducreyi orthologue has been solved (Noinaj et al. 2013).
Example: Gram-negative bacteriaD15 of Haemophilus influenzae
Substrates: protein polypeptide chain
Protein: bamA (P46024) - Outer membrane protein assembly factor BamA - Haemophilus influenzae - 1 TMS - Cell outer membrane
Structures: 6IZT
PMIDs: 7737523, 9284140
Pfam: PF01103, PF07244

1.B.33.1.3  Outer membrane biogenesis complex (Wu et al., 2005). YaeT (BamA) may serve as an outer membrane ""receptor"" for the CdiA/CdiB 2-partner secretion system that mediates direct cell-cell contact-dependent growth inhibition (Aoki et al., 2008). High-resolution structures of crystal forms of BamA POTRA4-5 from E. coli has been reported (Zhang et al., 2011; Sinnige et al. 2014). Solid-state NMR on BamA, a large multidomain integral membrane protein, revealed dynamic conformational states (Renault et al., 2011). In contrast to the N-terminal periplasmic polypeptide-transport-associated (POTRA) domains, the C-terminal transmembrane β-barrel domain of BamA is mechanically much more stable. Exposed to mechanical stress, this β-barrel stepwise unfolds β-hairpins until unfolding has been completed. The mechanical stabilities of β-barrel and β-hairpins are thereby modulated by the POTRA domains, the membrane composition and the extracellular lid closing the β-barrel. The NMR structure of SmpA (OmlA) is also known (Vanini et al. 2006). The periplasmic region of BamA is firmly attached to the β-barrel and does not experience fast global motion around the angle between POTRA 2 and 3, but the barrel is flexible (Sinnige et al. 2014). It appears that the BAM complex does not catalyze insertion and assembly of all out membrane (α- and β-)porins (Dunstan et al. 2015). YfgL shows significant sequence similarity (e-9) with YxaL/K of Bacillus subtilis. The E. coli periplasmic chaperones, Skp and SurA, and BamA, the central subunit of the BAM complex, have been examined with respect to the folding kinetics of a model OMP (tOmpA) (Schiffrin et al. 2017), showing that prefolded BamA promotes the release of tOmpA from Skp, despite the nM affinity of the Skp for tOmpA. This activity is located in the BamA β-barrel domain, but is greater when full-length BamA is present, indicating that both the beta-barrel and POTRA domains are required for maximal activity. By contrast, SurA is unable to release tOmpA from Skp, providing direct evidence against a sequential chaperone model. BamA has a greater catalytic effect on tOmpA folding in thicker bilayers, suggesting that BAM catalysis involves lowering the kinetic barrier imposed by the hydrophobic thickness of the membrane (Schiffrin et al. 2017). While BamA is the primary translocator, TamB is involved in folding and maturation of autotransporters (Babu et al. 2018). The TAM complex is a "Translocation and Assembly Module" for protein assembly and potential conduit for phospholipid transfer (Goh et al. 2024).
Example: OM biogenesis complex of E. coli YaeT/YfiO/NlpB/YfgL YaeT precursor (810 aas) (P0A943) YfiO precursor (245 aas; lipoprotein) (P0AC02) NlpB (lipoprotein-38; 344 aas) (P0A903) YfgL (392 aas) (P77774) SmpA (Small membrane lipoprotein A) (P0A937) [Gram-negative bacteria]
Substrates: protein polypeptide chain
Proteins: bamC (P0A903) - Outer membrane protein assembly factor BamC - Escherichia coli (strain K12); bamE (P0A937) - Outer membrane protein assembly factor BamE - Escherichia coli (strain K12) - 1 TMS - Cell outer membrane / Lipid-anchor; bamA (P0A943) - Outer membrane protein assembly factor BamA - Shigella flexneri - 1 TMS - Cell outer membrane; bamD (P0AC02) - Outer membrane protein assembly factor BamD - Escherichia coli (strain K12) - 1 TMS; bamB (P77774) - Outer membrane protein assembly factor BamB - Escherichia coli (strain K12) - 1 TMS - Cell outer membrane / Lipid-anchor
Structures: 2LAE, 2LAF, 2YH5, 2YH6, 3SNS, 3TGO, 2KM7, 2KXX, 2YH9, 2YHC, 3Q5M, 2YH3, 2YMS, 3P1L, 3PRW, 3Q7M, 3Q7N, 3Q7O, 4PK1, 4c4v, 4n75, 5ayw, 5d0o, 5d0q, 5ekq, 5ljo, 6V05, 5AYW, 4XGA
PMIDs: 11179681, 12384590, 12704152, 9205837, 9278503, 16738553, 15851030, 16079137, 1885529, 2120198, 2045357
Pfam: PF01103, PF07244, PF01011, PF04355

1.B.33.1.4  The BAM complex required for outer membrane integrity and correct assembly of outer membrane β-barrel proteins, including one or more substrates required for the initiation of stalk biogenesis (Ryan et al., 2010).
Example: The BamABDE complex of Caulobacter crescentus BamA (769aas) (Q9A711) BamB (476aas) (Q9A7R7) BamD (305aas) (Q9A6U9) BamE (161aas) (Q9A8I8) [Gram-negative bacteria]
Substrates: protein polypeptide chain
Proteins: bamD (Q9A6U9) - Outer membrane protein assembly factor BamD - Caulobacter vibrioides (strain ATCC 19089 / CIP 103742 / CB 15) (Caulobacter crescentus) - 1 TMS; Q9A7R7 - PQQ enzyme repeat family protein - caulobacter crescentus - 1 TMS - Cell membrane / Multi-pass membrane protein; Q9A8I8 - Putative uncharacterized protein - caulobacter crescentus - 1 TMS - Cell membrane / Lipid-anchor; Q9a711 - Outer membrane protein assembly factor BamA - Caulobacter vibrioides
PMIDs: 11259647
Pfam: PF04355

1.B.33.1.5  Omp85 homologue of 1,107 aas
Example: Omp85 of Planctomyces limnophilus [Planctomycetes]
Protein: D5SP47 - Outer membrane protein assembly complex, YaeT protein - Planctomyces limnophilus (strain ATCC 43296 / DSM 3776 / IFAM 1008 / 290) - 1 TMS

1.B.33.1.6  Outer membrane protein assembly factor BamA of 611 aas and 1 N-terminal TMS.
Example: BamA of Tangfeifania diversioriginum
Protein: WP_073164657.1 - outer membrane protein assembly factor BamA - Tangfeifania diversioriginum - 1 TMS

1.B.33.2.1  The chloroplast import-associated channel porin, IAP75 or Toc75 that functions with two receptor GTPases, Toc34 and Toc159 (see 3.A.9, the CEPT family). It contains a polyglycine sequence (residues 91 - 110) that acts as a "rejection signal" at the outer envelope for protein transport into the chloroplast (Endow et al. 2016).
Example: IAP75 of chloroplasts in Pisum sativum [Plants]
Substrates: protein polypeptide chain
Protein: TOC75 (Q43715) - Protein TOC75, chloroplastic - Pisum sativum (Garden pea) (Lathyrus oleraceus) - 1 TMS - Plastid / Multi-pass membrane protein
PMIDs: 7973649, 7781598, 11030426, 7601278, 8953773, 9118955, 9405363, 9405364, 9060464, 12787247, 15258267
Pfam: PF01103

1.B.33.2.2  Chloroplast Outer Envelope Protein, 80 KD (OEP80) (One of two; Toc75 (TC #) and OEP80). OEP80 is essential for viability (Patel et al., 2008). This β-barrel protein imported into the chloroplast via components of the general import apparatus (Day et al. 2019).
Example: OEP80 of Arabidopsis thaliana (Q9C5J8) [Viridiplantae]
Substrates: protein polypeptide chain
Protein: OEP80 (Q9C5J8) - Outer envelope protein 80, chloroplastic - Arabidopsis thaliana (Mouse-ear cress) - Plastid
PMIDs: 11130714, 14593172, 12034753, 15255865, 16618929, 18621981
Pfam: PF01103, PF07244

1.B.33.2.3  Omp85 family member
Example: Omp85 homologue of Selenomonas sputigena [Firmicute with outer membrane]
Substrates: protein polypeptide chain
Protein: C9LSC3 - Outer membrane protein, OMP85 family - Selenomonas sputigena ATCC 35185 - 1 TMS

1.B.33.2.4  TamA (YftM) of 577 aas; has a 16 transmembrane β-stranded β-barrel with 3 PORTRA domains. The 2.3 Å crystal structure is known revealing that the barrel is closed by a lid-loop (Gruss et al. 2013). The C-terminal β-strand of the barrel forms an unusual inward kink, which weakens the lateral barrel wall and creates a gate for substrate access to the lipid bilayer. TamA is an Omp85 homologue that may function in autotransporter biogenesis together with TamB (TC# 1.B.22.1.2) and OMP85 (Selkrig et al. 2012). The TAM complex likely evolved from an original combination of BamA and TamB, with a later gene duplication event of BamA, giving rise to an additional Omp85 sequence that evolved to be TamA in Proteobacteria and TamL in Bacteroidetes/Chlorobi (Heinz et al. 2015). Possibly TamB nucleates folding of the passenger domain while TamA/B-BamA interact to catalyze β-domain membrane insertion and pore enlargement to facilitate translocation of partially folded autotransporters (M. Babu et al., unpublished hypothesis).
Example: TamA of E. coli [Proteobacteria]
Substrates: protein polypeptide chain
Protein: tamA (P0ADE4) - Translocation and assembly module subunit TamA - Escherichia coli (strain K12) - Cell outer membrane
Structures: 2LY3, 4BZA, 4C00, 4n74

1.B.33.2.5  TamA of 604 aas; surface antigen D15; involved in autotransporter protein insertion in the outer membrane together with TamB (TC# 9.B.22.1.5).
Example: TamA of Sagittula stellata
Substrates: protein polypeptide chain
Protein: A3KAM9 - Surface antigen (D15) - Sagittula stellata E-37 - 1 TMS

1.B.33.2.6  Outer envelope protein of 80 KDa and 748 aas with 1 N-terminal TMS.
Example: OEP of Klebsormidium nitens
Substrates: molecule
Protein: GAQ84256.1 - outer envelope protein of 80 kDa - Klebsormidium nitens - 1 TMS

1.B.33.2.7  Uncharacterized protein of 530 aas and 1 N-terminal TMS
Example: UP of Calditrichaeota bacterium (hot springs metagenome)
Protein: RMD89693.1 - hypothetical protein D6813_10240 - Calditrichaeota bacterium - 1 TMS

1.B.33.2.8  Omp85 outer membrane protein assembly factor of 707 aas and 1 N-terminal TMS.
Example: Omp85 of Fusobacterium necrophorum
Substrates: protein
Protein: WP_285055914.1 - outer membrane protein assembly factor - Fusobacterium necrophorum - 1 TMS

1.B.33.2.9  
Substrates: molecule
Protein: BFI25035.1

1.B.33.3.1  The mitochondrial Sorting and Assembly Machinery (SAM) includes SAM50, Tom37 (Mas37; Sam37), Tom13 (Mim1), Mim2, and porin; see 3.A.8 (Paschen et al., 2005). The MIM complex can assemble N- and C-terminal α-helical anchor proteins. SAM and TOM insert β-barrel proteins in the outer mitochondrial membrane (Stojanovski et al., 2007). Mim1 (Tom13) is required for the biogenesis of the beta-barrel protein Tom40 and also for membrane insertion and assembly of signal- and C-terminally-anchored Tom receptors (Becker et al., 2008; 2011). It has cation-selective ion transport activity (Checchetto and Szabo 2018; Krüger et al. 2017). Tom7 regulates Mdm10-mediated assembly of the mitochondrial import channel protein Tom40 (Yamano et al., 2010). Homologous Omp85 proteins are essential for membrane insertion of β-barrel precursors. Precursors are apparently threaded through the Omp85-channel interior and exit laterally. Höhr et al. 2018 mapped the interaction of a precursor in transit with the mitochondrial Omp85-channel Sam50 in the native membrane environment. The precursor is translocated into the channel interior, interacts with an internal loop, and inserts into the lateral gate by β-signal exchange. Transport through the Omp85-channel interior followed by release through the lateral gate into the lipid phase represents a basic mechanism for membrane insertion of β-barrel proteins (Höhr et al. 2018). The TOM and SAM complexes cooperate in the import of beta-barrel proteins, whereas the mitochondrial import (MIM) complex (Mim1/Mim2/porin) inserts precursors of multi-spanning alpha-helical proteins. Single-spanning proteins constitute more than half of the integral outer membrane proteins. Doan et al. 2020 reported that the yeast MIM complex promotes the insertion of proteins with N-terminal (signal-anchored) or C-terminal (tail-anchored) membrane anchors. The MIM complex exists in three dynamic populations. MIM interacts with TOM to accept precursor proteins from the receptor Tom70. Free MIM complexes insert single-spanning proteins that are imported in a Tom70-independent manner. Finally, coupling of MIM and SAM promotes early assembly steps of TOM subunits. Thus, the MIM complex is a major and versatile protein translocase of the mitochondrial outer membrane (Doan et al. 2020).
Example: SAM of Saccharomyces cerevisiae: SAM50 or TOB55 (β-barrel protein, homologous to Omp85) (P53969) SAM35 or TOB38 (essential peripheral OM protein) (NP_011951) MAS37 or TOM37 or TOB37 (nonessential component of the SAM complex) (P50110) Mdm10 integral outer membrane protein; controls mitochondrial morphology and inheritance (493 aas) (P18409) Mim1 (Tom13) (Q08176) [Yeast]
Substrates: cation, protein polypeptide chain
Proteins: SAM35 (P14693) - Sorting assembly machinery 35 kDa subunit - Saccharomyces cerevisiae (strain ATCC 204508 / S288c) (Baker's yeast); MDM10 (P18409) - Mitochondrial distribution and morphology protein 10 - Saccharomyces cerevisiae (strain ATCC 204508 / S288c) (Baker's yeast) - Mitochondrion outer membrane / Multi-pass membrane protein; SAM37 (P50110) - Sorting assembly machinery 37 kDa subunit - Saccharomyces cerevisiae (strain ATCC 204508 / S288c) (Baker's yeast) - 1 TMS - Mitochondrion outer membrane / Multi-pass membrane protein; SAM50 (P53969) - Sorting assembly machinery 50 kDa subunit - Saccharomyces cerevisiae (strain ATCC 204508 / S288c) (Baker's yeast) - Mitochondrion outer membrane / Multi-pass membrane protein; MIM1 (Q08176) - Mitochondrial import protein 1 - Saccharomyces cerevisiae (strain ATCC 204508 / S288c) (Baker's yeast) - 1 TMS; MIM2 (Q3E798) - Mitochondrial import protein 2 - Saccharomyces cerevisiae (strain ATCC 204508 / S288c) (Baker's yeast)
PMIDs: 7698990, 9169872, 17322287, 14570913, 12891361, 14562106, 15590639, 8091229, 2558054, 15205677, 14699090, 15326197, 15067005, 9169873, 14685243, 9169874, 15242642, 15608614, 8089171, 7941740, 7731988, 2253888, 8458570, 9628893, 12454062, 13679517, 15239954, 16760475, 16407407, 17410204, 19556461
Pfam: PF10568, PF10806, PF01103, PF08219, PF12519

1.B.33.3.2  Sam50 of 475 aas
Example: Sam50 of Schizosaccharomyces pombe [Fungi]
Substrates: protein polypeptide chain
Protein: SPAC17C9.06 (Q10478) - SAM50-like protein SPAC17C9.06 - Schizosaccharomyces pombe (strain 972 / ATCC 24843) (Fission yeast) - Mitochondrion outer membrane / Multi-pass membrane protein

1.B.33.3.3  Sam50 of 521 aas
Example: Sam50 of Neurospora crassa [Fungi]
Substrates: protein polypeptide chain
Protein: tob55 (V5IKW7) - Mitochondrial outer membrane beta-barrel protein Tob55 - Neurospora crassa (strain ATCC 24698 / 74-OR23-1A / CBS 708.71 / DSM 1257 / FGSC 987)

1.B.33.3.4  Sam50 (SAMM50, CGI-51, TRG3) of 469 aas. Höhr et al. 2018 mapped the interaction of a precursor in transit with the mitochondrial Omp85-channel, Sam50, in the native membrane environment. The precursor translocates into the channel interior, interacts with an internal loop, and inserts into the lateral gate by β-signal exchange. Transport through the Omp85-channel interior followed by release through the lateral gate into the lipid phase represents a basic mechanism for membrane insertion of β-barrel proteins (Höhr et al. 2018). PNPLA3, TM6SF2 (TC# 8.A.93.2.1) and SAMM50 are associated with the development and severity of pediatric non-alcoholic fatty liver disease (NAFLD) (Lee et al. 2022).
Example: Sam50 of Homo sapiens [Animals]
Substrates: protein polypeptide chain
Protein: SAMM50 (Q9Y512) - Sorting and assembly machinery component 50 homolog - Homo sapiens (Human) - Mitochondrion outer membrane / Multi-pass membrane protein

1.B.33.3.5  Sam50 of 443 aas
Example: Sam 50 of Drosophila melanogaster [Animals]
Substrates: protein polypeptide chain
Protein: CG7639 (Q9V784) - SAM50-like protein CG7639 - Drosophila melanogaster (Fruit fly) - Mitochondrion outer membrane / Multi-pass membrane protein

1.B.33.3.6  Sam50 of 453 aas
Example: Sam50 of Galdieria sulphuraria [Rhodophyta (red algae)]
Substrates: protein polypeptide chain
Protein: Gasu_43560 (M2VY12) - Sorting and assembly machinery component 50 - Galdieria sulphuraria (Red alga)

1.B.33.3.7  Sam50-like protein, Gop-3 of 434 aas
Example: Gop-3 of Caenorhabditis elegans [Animals]
Substrates: protein polypeptide chain
Protein: gop-3 (P46576) - SAM50-like protein gop-3 - Caenorhabditis elegans - Mitochondrion outer membrane / Multi-pass membrane protein

1.B.33.3.8  Sam50 of 521 aas
Example: Sam50 of Ostreococcus tauri [Plants]
Substrates: protein polypeptide chain
Protein: OT_ostta06g00160 (Q017Y3) - Predicted cell surface protein homologous to bacterial outer membrane proteins (ISS) - Ostreococcus tauri

1.B.33.3.9  Sam50 of 672 aas
Example: Sam50 of Thalassiosira pseudonana (Marine diatom) (Cyclotella nana) [Stramenopiles]
Substrates: protein polypeptide chain
Protein: B8C2S0 - Uncharacterized protein - Thalassiosira pseudonana (Marine diatom)

1.B.33.3.10  SAM50 homologue in hydrogenosomes, Sam50 of 398 aas (Makki et al. 2019).
Example: Sam50 of Trichomonas vaginalis
Substrates: protein
Protein: A2DIG2 - Uncharacterized protein - Trichomonas vaginalis

1.B.33.3.11  Uncharacterized protein of 872 aas with three domains: first, a large SAM50-like domain, then a glycine rich region similar to proteins in TC family 9.B.96 with glycine-rich domains, and then a Yip domain with 4 TMSs in a 1 + 3 TMS arrangement (see TC#9.B.135.1.5). Yip domains may be involved in protein trafficking and folding.
Example: SAM50 - Yip hybrid protein of Histoplasma capsulatum
Protein: XP_001537376.1 - hypothetical protein HCAG_07685 - Histoplasma capsulatum NAm1 - 4 TMS

1.B.33.3.12  The Sorting and Assembly Machinery (SAM) complex consists of three proteins that assemble as a 1:1:1 complex to fold beta-barrel proteins and insert them into the mitochondrial outer membrane. Diederichs et al. 2020 reported cryoEM structures of the SAM complex from Myceliophthora thermophila, which show that Sam50 forms a 16-stranded transmembrane beta-barrel with a single polypeptide-transport-associated (POTRA) domain extending into the intermembrane space. Sam35 and Sam37 are located on the cytosolic side of the outer membrane, with Sam35 capping Sam50, and Sam37 interacting extensively with Sam35. Sam35 and Sam37 each adopt a GST-like fold, with no functional, structural, or sequence similarity to their bacterial counterparts. Structural analyses showed how the Sam50 beta-barrel opens a lateral gate to accommodate its substrates (Diederichs et al. 2020).
Example: SAM complex of Myceliophthora thermophila (Sporotrichum thermophile) Sam50, 512 aas, one N-terminal TMS + 16 transmembrane β-strands, G2QRR9 Sam35, 333 aas, G2QAT9 Sam37 or TOM37, 445 aas, G2Q6R7
Substrates: protein
Proteins: G2QFF9 - Bac_surface_Ag domain-containing protein - Myceliophthora thermophila (strain ATCC 42464 / BCRC 31852 / DSM 1799); G2Q6R7 - Tom37 domain-containing protein - Myceliophthora thermophila (strain ATCC 42464 / BCRC 31852 / DSM 1799) - 3 TMS; G2QAT9 - Uncharacterized protein - Myceliophthora thermophila (strain ATCC 42464 / BCRC 31852 / DSM 1799)
Structures: 6WUH, 6WUJ, 6WUL, 6WUM, 6WUT, 6WUN

1.B.33.4.1  Omp85 homologue of 527 aas
Example: Omp85 of Leptospira interrogans [Spirochaetes]
Substrates: protein polypeptide chain
Protein: Q8F605 - Putative uncharacterized protein - Leptospira interrogans serogroup Icterohaemorrhagiae serovar Lai (strain 56601) - 1 TMS

1.B.33.4.2  Omp85 homologue of 446 aas
Example: Omp85 of Leptospirillum ferriphilum [Nitrospirae]
Protein: J9ZBF1 - Lipoprotein - Leptospirillum ferriphilum (strain ML-04) - 1 TMS

1.B.33.4.3  BamA/TamA family outer membrane protein of 862 aas and 2 probable TMSs, one N-terminal and one C-terminal.
Example: BamA of Pontibacter akesuensis
Protein: WP_068837033.1 - BamA/TamA family outer membrane protein - Pontibacter akesuensis - 3 TMS

1.B.33.4.4  Uncharacterized surface antigen-like protein of 471 aas
Example: UP of Coprobacter fastidiosus
Protein: RKT61468.1 - surface antigen-like protein - Coprobacter fastidiosus NSB1 - 1 TMS

1.B.33.4.5  Uncharacterized protein of 438 aas and 1 N-terminal TMS
Example: UP of Elusimicrobia bacterium
Protein: PIP82975.1 - hypothetical protein COR54_11740 - Elusimicrobia bacterium CG22_combo_CG10-13_8_21_14_all_63_91 - 1 TMS

1.B.33.4.6  Uncharacterized protein of 1213 aas and one N-terminal TMS and 3 possible C-terminal TMSs.
Example: UP of Chitinophaga cymbidii
Protein: GEP95778.1 - hypothetical protein CCY01nite_20380 - Chitinophaga cymbidii

1.B.33.4.7  Uncharacterized protein of 733 aas and two TMSs, one N-terminal and one central.
Example: UP of Ignavibacteria bacterium
Protein: OGU29196.1 - hypothetical protein A2X67_15140 - Ignavibacteria bacterium GWA2_55_11 - 1 TMS

1.B.33.4.8  BamA/TamA family outer membrane protein of 395 aas. Corresponds to the C-terminal domain of many BamA homologues and may be a fragment.
Example: BamA of Rubritalea marina
Protein: WP_018970970.1 - BamA/TamA family outer membrane protein - Rubritalea marina

1.B.33.4.9  Uncharacterized protein of 895 aas and 1 N-terminal TMS.
Example: UP of Ignavibacteriae bacterium (groundwater metagenome)
Protein: PKL80862.1 - hypothetical protein CVV25_02795 - Ignavibacteriae bacterium HGW-Ignavibacteriae-4 - 1 TMS

1.B.33.5.1  Omp85 homologue of 1,107 aas
Substrates: protein polypeptide chain

1.B.33.6.1  Omp85 homologue of 446 aas
Substrates: protein polypeptide chain